MNXR121483: reaction in the MetaNetX namespace

Reaction: 2-[(2'-methylsulfanyl)hexyl]maleate + 2 H(+) + H2O = 3-(6'-Methylthio)hexylmalic acid
Mass and charge balanced.

The same reaction in each source database:
- MetaCyc RXN-18191: 2-[(2'-methylsulfanyl)hexyl]maleate + H2O <=> 3-[(6'-methylsulfanyl)hexyl]malate
- ModelSEED rxn42463: H2O + 2-[(2'-methylsulfanyl)hexyl]maleate = 3-(6'-Methylthio)hexylmalate
